Taurocholate
KEGG compound C05122
Also called: Taurocholic acid; Cholyltaurine

## Properties
* Formula: C26H45NO7S
* Exact mass: 515.2917
* Mol weight: 515.70

## Reactions
* Taurocholate + H2O <=> Cholic acid + Taurine (R02797, EC 3.5.1.24)
* Choloyl-CoA + Taurine <=> CoA + Taurocholate (R03720, EC 2.3.1.65)

## Pathways
* Primary bile acid biosynthesis (map00120)
* Secondary bile acid biosynthesis (map00121)
* Taurine and hypotaurine metabolism (map00430)
* Metabolic pathways (map01100)
* Bile secretion (map04976)
* Cholesterol metabolism (map04979)

## Modules
* Conjugated bile acid biosynthesis, cholate => taurocholate/glycocholate (M00106)

## Classification
* Compounds with biological roles > Steroids > 24-Carbon atoms > Cholane derivatives
* Lipids > ST  Sterol lipids > ST04 Bile acids and derivatives > ST0402 C26 bile acids, alcohols, and derivatives
* Lipids > ST  Sterol lipids > ST05 Steroid conjugates > ST0504 Taurine conjugates

## Cross-references
* CAS: 81-24-3
* PubChem: 7544
* ChEBI: 181348 28865
* LIPIDMAPS: LMST05040001
* PDB-CCD: TCH[PDBj]
* J-GLOBAL: J8.603G
